Ang II signaling in mouse and human PTs
Roles of Renal Proximal Tubule Transport in Acid/Base Balance and Blood Pressure Regulation. Motonobu Nakamura, et al. Biomed Res Int. 2014;2014:504808. PMC4058521, F1

Ang II signaling in mouse and human PTs. In mouse PTs, low concentrations of Ang II induce transport stimulation via either PKC activation or decrease in intracellular cAMP resulting in ERK activation, while high concentrations of Ang II induce transport inhibition via NO/cGMP/cGKII pathway. In human PTs, by contrast, Ang II induces dose-dependent transport stimulation via NO/cGMP/ERK pathway.

Text mining of the figure suggests these Homo sapiens genes: ANGPT2, VPS51, AGTR1, ATM, SLC33A1, PGR-AS1, PRRT2, PRKCA, PRKCB, PRKCD, PRKCE, PRKCG, PRKCH, PRKCI, PRKCQ, PRKCZ, PRKD3, EPHB2, MAPK1, MAPK3, PRKG2
